Type: protein
Organism: Homo sapiens

Curated causal relations that act on it:
EML4-ALK (fusion protein) up-regulates the activity of [this protein] by methylation.
  Evidence (PMID 28370702; Homo sapiens, lung adenocarcinoma cell line): In the present study, we have shown that [this protein]‐mediated methylation of lysine 1610 on the EML4‐ALK fusion protein is likely to be critically important for autophosphorylation of some tyrosine residues and the oncogenic activity of the fused proteins.

Regulated entity: SMYD2
Identifier: Q9NRG4
Protein name: N-lysine methyltransferase SMYD2